Organism: Homo sapiens
Assembly: Heterodimer

Components:
1. TFDP1 (Transcription factor Dp-1, UniProt Q14186), 1 copy
2. E2F2 (Transcription factor E2F2, UniProt Q14209), 1 copy

Reactome: R-HSA-9007512
Evidence: biological system reconstruction evidence based on paralogy evidence used in manual assertion (ECO:0005546)
References: PMID 33952804

Complex: E2F2-DP1 transcription factor complex
Complex Portal accession: CPX-1972
Also called: E2F2:DP1; E2F2-DP1 complex

Transcription factor complex which binds DNA through the E2 recognition site, 5'-TTTC[CG]CGC-3', typically associated with active promoters in S phase, activating genes that stimulate DNA synthesis and cell cycle advancement.

Properties: The heterodimer has an intertwined structure consisting of an intermolecular coiled coil, an intermolecular beta- sandwich, five additional alpha-helices and a short two-stranded beta-sheet. The coiled coil (CC) is formed by a 35 residue helix from the E2F2 CC domain and a 48 residue helix from the TFDP1 CC domain. The intermolecular beta-sandwich structure consists of two four-stranded beta-sheets that pack across a mixed hydrophobic core involving both E2F2 and TFDP1 side chains. Each sheet has a pair of strands from E2F2 and a pair of strands from TFDP1.

Gene Ontology: regulation of DNA-templated transcription (GO:0006355); transcription regulatory region sequence-specific DNA binding (GO:0000976); sequence-specific DNA binding (GO:0043565); sequence-specific DNA binding RNA polymerase II transcription factor activity (GO:0000981); RNA polymerase II transcription factor complex (GO:0090575)